EC 4.3.3.3: deacetylisoipecoside synthase (BRENDA)
Reaction: deacetylisoipecoside + H2O = dopamine + secologanin
Class: Lyases > Carbon-nitrogen lyases > Amine-lyases
KEGG pathways: Biosynthesis of secondary metabolites; Isoquinoline alkaloid biosynthesis
MetaCyc pathways: emetine biosynthesis

Protein in Alangium lamarckii: studied in [DeEknamkul 1997]
Natural substrates and products in Alangium lamarckii: dopamine + secologanin -> (1S)-deacetylisoipecoside + H2O (involved in production of tetrahydroquinoline monoterpene alkaloide derivates) [DeEknamkul 1997]
Substrates and products in Alangium lamarckii: dopamine + secologanin -> (1S)-deacetylisoipecoside + H2O [DeEknamkul 1997]
Source tissue in Alangium lamarckii: leaf [DeEknamkul 1997]
pH range in Alangium lamarckii: 7.5 [DeEknamkul 1997]
Purification in Alangium lamarckii: partial [DeEknamkul 1997]

References:
[DeEknamkul 1997] DeEknamkul, W.; Ounaroon, A.; Tanahashi, T.; Kutchan, T.; Zenk, M.H. Enzymatic condensation of dopamine and secologanin by cell-free extracts of Alangium lamarckii (1997), Phytochemistry, 45, 477-484.